rbm7 (ZFIN:ZDB-GENE-030131-6724)
GO-CAM causal activity model. Organism: Danio rerio.

Annotated activities:
- rbm7 acts causally upstream of or within axonogenesis [mutant phenotype: PMID 27193168]
- rbm7 acts causally upstream of or within cerebellar Purkinje cell layer structural organization [mutant phenotype: PMID 27193168]